A biochemical reaction

## Equation
7 Malonyl-CoA + Hexanoyl-[acp] <=> 7 CoA + Norsolorinic acid anthrone + Acyl-carrier protein + 7 CO2 + 2 H2O

## Compounds
- H2O (C00001, H2O)
- CoA (C00010, C21H36N7O16P3S)
- CO2 (C00011, CO2)
- Malonyl-CoA (C00083, C24H38N7O19P3S)
- Acyl-carrier protein (C00229, HSR)
- Hexanoyl-[acp] (C05749, C6H11OSR)
- Norsolorinic acid anthrone (C20453, C20H20O6)

## Substrate-product pairs
- CoA / Malonyl-CoA (RC00004)
- Acyl-carrier protein / Hexanoyl-[acp] (RC00039)

## Pathways
- Aflatoxin biosynthesis (map00254)
- Metabolic pathways (map01100)
- Biosynthesis of secondary metabolites (map01110)

## Modules
- Aflatoxin biosynthesis, malonyl-CoA => aflatoxin B1 (M00937)

The reaction described above: malonyl-CoA:hexanoate malonyltransferase (norsolorinic acid anthrone-forming)
KEGG reaction R10239

## Enzymes
- noranthrone synthase (EC 2.3.1.221)

## Orthologs
- noranthrone synthase (PKSA, K15316)

## Cross-references
- RHEA: 35182
